Tetrahydrofolate interconversion in Agrobacterium fabrum (strain C58 / ATCC 33970) (Agrobacterium tumefaciens (strain C58))

Class: One-carbon metabolism

Member: Bifunctional protein FolD, gene folD (Atu0589), UniProt Q8UHU0, EC 1.5.1.5, 3.5.4.9
  (6R)-5,10-methylene-5,6,7,8-tetrahydrofolate + NADP(+) = (6R)-5,10-methenyltetrahydrofolate + NADPH [RHEA:22812]
  (6R)-5,10-methenyltetrahydrofolate + H2O = (6R)-10-formyltetrahydrofolate + H(+) [RHEA:23700]
  Function: Catalyzes the oxidation of 5,10-methylenetetrahydrofolate to 5,10-methenyltetrahydrofolate and then the hydrolysis of 5,10-methenyltetrahydrofolate to 10-formyltetrahydrofolate.
  Evidence for the pathway: by sequence model
Member: Serine hydroxymethyltransferase 1, gene glyA1 (Atu1165), UniProt Q8UG75, EC 2.1.2.1
  (6R)-5,10-methylene-5,6,7,8-tetrahydrofolate + glycine + H2O = (6S)-5,6,7,8-tetrahydrofolate + L-serine [RHEA:15481]
  Cofactors: pyridoxal 5'-phosphate
  Location: Cytoplasm
  Evidence for the pathway: by sequence model
Member: Serine hydroxymethyltransferase 2, gene glyA2 (Atu4314), UniProt Q8U7Y5, EC 2.1.2.1
  (6R)-5,10-methylene-5,6,7,8-tetrahydrofolate + glycine + H2O = (6S)-5,6,7,8-tetrahydrofolate + L-serine [RHEA:15481]
  Cofactors: pyridoxal 5'-phosphate
  Location: Cytoplasm
  Function: Catalyzes the reversible interconversion of serine and glycine with tetrahydrofolate (THF) serving as the one-carbon carrier. This reaction serves as the major source of one-carbon groups required for the biosynthesis of purines, thymidylate, methionine, and other important biomolecules. Also exhibits THF-independent aldolase activity toward beta-hydroxyamino acids, producing glycine and aldehydes, via a retro-aldol mechanism.
  Evidence for the pathway: by sequence model
